Pathway figure: Role of CDKN2C Copy Number in Sporadic Medullary Thyroid Carcinoma
Paper: Role of CDKN2C Copy Number in Sporadic Medullary Thyroid Carcinoma. Elizabeth G. Grubbs, et al. Thyroid. 2016 Nov 1;26(11):1553-1562. PMC6453497, F1

Caption: Molecular pathways associated with thyroid cancer. Mutations in the RET/MAPK signaling pathway are known to drive tumorigenesis. This activation causes the enhanced progression of Cyclin D, which interacts with CDK4/6 to phosphorylate Rb. pRb is required for cell cycle progression. The members of the INK4/CDKN2 family (CDKN2A [p15], CDKN2B [p16], CDKN2C [p18], and CDKN2D [p19]) are cyclin-dependent kinase inhibitors that block the progression of the cell cycle by interacting with CDK4 or CDK6 to prevent activation of the Cyclin D-CDK4/6 complex.
